Reaction: alpha-D-glucose + ATP = alpha-D-glucose 6-phosphate + H(+) + ADP
Mass and charge balanced.
Compounds:
- alpha-D-glucose (MNXM1105027; chebi:17925), C6H12O6, charge 0, SMILES OC[C@H]1O[C@H](O)[C@H](O)[C@@H](O)[C@@H]1O
- ATP (MNXM3; chebi:30616), C10H12N5O13P3, charge -4, SMILES NC1=NC=NC2=C1N=CN2[C@@H]1O[C@H](COP(=O)([O-])OP(=O)([O-])OP(=O)([O-])[O-])[C@@H](O)[C@H]1O
- alpha-D-glucose 6-phosphate (MNXM1105855; chebi:58225), C6H11O9P, charge -2, SMILES O=P([O-])([O-])OC[C@H]1O[C@H](O)[C@H](O)[C@@H](O)[C@@H]1O
- H(+) (MNXM1; mnx:PROTON), H, charge 1, SMILES [H+]
- ADP (MNXM40333; chebi:456216), C10H12N5O10P2, charge -3, SMILES NC1=NC=NC2=C1N=CN2[C@@H]1O[C@H](COP(=O)([O-])OP(=O)([O-])[O-])[C@@H](O)[C@H]1O

The same reaction in each source database:
- BiGG: ADP C10H12N5O10P2 + H+ + Alpha-D-glucose 6 phosphate = ATP C10H12N5O13P3 + Alpha-D-glucose
- BiGG: ADP C10H12N5O10P2 + H+ + Alpha-D-glucose 6 phosphate = ATP C10H12N5O13P3 + Alpha D-glucose
- BiGG: ADP C10H12N5O10P2 + Alpha-D-glucose 6 phosphate + H+ = ATP C10H12N5O13P3 + Alpha-D-glucose
- KEGG: ATP + alpha-D-Glucose <=> ADP + alpha-D-Glucose 6-phosphate
- Rhea: alpha-D-glucose + ATP = alpha-D-glucose 6-phosphate + ADP + H(+)
- SABIO-RK: ATP + alpha-D-Glucose = alpha-D-Glucose 6-phosphate + ADP
- ModelSEED: ATP + alpha-D-Glucose = ADP + H+ + alpha-D-Glucose 6-phosphate

Names: Glucokinase/hexokinase (glc-A); Glucokinase/hexokinase, chloroplast (glc-A); ATP:alpha-D-glucose 6-phosphotransferase; R01786; RXN-1685.d; rxn1091_m; RXN-1685.n; hexokinase; glucokinase
EC numbers: 2.7.1.1 (hexokinase); 2.7.1.2 (glucokinase)
Source identifiers: BiGG GLUKA, BiGG GLUKA_1, BiGG GLUKAh, KEGG R01786, Rhea 36495, SABIO-RK 10, ModelSEED rxn15249, ModelSEED rxn23720, ModelSEED rxn33267, ModelSEED rxn38359
MetaNetX MNXR191954
